27-hydroxy-4-cholesten-3-one
Homo sapiens, Comparative Toxicogenomics Database, MeSH C486873

27-hydroxy-4-cholesten-3-one results in decreased activity of protein:
- HMGCR (PMID 7751816)
